MNXR130815: D-stereospecific aminopeptidase

Reaction: D-alanine + L-alanyl-L-alanine = D-Alanyl-L-alanyl-L-alanine + H2O
Not balanced or not checked.
EC numbers: 3.4.11.19 (D-stereospecific aminopeptidase)

The same reaction in each source database:
- SABIO-RK 11814: H2O + D-Alanyl-L-alanyl-L-alanine = D-Alanine + L-Alanyl-L-alanine
